digoxin-like factors
Rattus norvegicus, Comparative Toxicogenomics Database, MeSH C034504

Interactions in context:
- POMC protein results in increased abundance of digoxin-like factors (PMID 8136112)

Effects on cell and tissue processes:
- digoxin-like factors inhibits the reaction [POMC results in increased regulation of blood pressure], in Cardiovascular System (PMID 9056691)
- digoxin-like factors results in increased renal sodium excretion, in Urine (PMID 2826960)
